Organism: Bacillus mycoides (strain KBAB4) (Bacillus weihenstephanensis)

Member: Phosphate acyltransferase, gene plsX (BcerKBAB4_3676), UniProt A9VT91, EC 2.3.1.274
  a fatty acyl-[ACP] + phosphate = an acyl phosphate + holo-[ACP] [RHEA:42292]
  Location: Cytoplasm
  Evidence for the pathway: by sequence model

Pathway: phospholipid metabolism (lipid metabolism) in Bacillus mycoides (strain KBAB4) (Bacillus weihenstephanensis).
